Ortholog: 3-hydroxy-1,2-didehydro-2,3-dihydrotabersonine reductase
KEGG ortholog K22323
Symbol: T3R
EC: 1.1.99.41

Reactions catalysed:
  16-Methoxy-2,3-dihydro-3-hydroxytabersonine + Acceptor <=> (3R)-3-Hydroxy-16-methoxy-1,2-didehydro-2,3-dihydrotabersonine + Reduced acceptor (R11777)
  (3R)-3-Hydroxy-2,3-dihydrotabersonine + Acceptor <=> (3R)-3-Hydroxy-1,2-didehydro-2,3-dihydrotabersonine + Reduced acceptor (R11802)

Pathways:
  Indole alkaloid biosynthesis (map00901)
  Metabolic pathways (map01100)
  Biosynthesis of secondary metabolites (map01110)

Modules:
  Vinblastine biosynthesis, geissoschizine => vinblastine (M00965)

Functional classification:
  Enzymes > 1. Oxidoreductases > 1.1  Acting on the CH-OH group of donors > 1.1.99  With unknown physiological acceptors > 1.1.99.41  3-hydroxy-1,2-didehydro-2,3-dihydrotabersonine reductase

References:
  Qu Y et al. Completion of the seven-step pathway from tabersonine to the anticancer drug precursor vindoline and its assembly in yeast. Proc Natl Acad Sci U S A 112:6224-9 (2015) doi:10.1073/pnas.1501821112
